FADS1 (Homo sapiens): relations recorded in Recon X
The pairs below are inferred automatically from reactions and complexes. Any citations are for those, not for the pair itself.

FADS1 catalyses a step that follows the step catalysed by ACSL1 [PMID 15292367]; ELOVL4 [PMID 11138005, 15189125].
FADS1 catalyses a step that precedes the step catalysed by ACSL1 [PMID 15292367]; ACSL3 [PMID 15292367]; ACSL4 [PMID 15292367]; CPT1A [PMID 1988962]; CPT1B [PMID 1988962]; CPT1C [PMID 1988962]; CPT2 [PMID 1988962]; ELOVL4 [PMID 11138005, 15189125].
FADS1 controls consumption of all-cis-icosa-8,11,14-trienoyl-CoA [PMID 10601301, 10769175].
FADS1 controls production of (5Z,8Z,11Z,14Z,17Z)-icosapentaenoyl-CoA [PMID 8096621, 10601301, 19422375]; arachidonoyl-CoA(4-) [PMID 10601301, 10769175].